isoflurane
Type: synthetic organic, approved drug

Targets:
1. K2P16.1 [KCNK16] (activator; human; PMID 11263999)
2. K2P2.1 [KCNK2] (activator; human; studied at 1-5 mM; PMID 10321245)
3. K2P3.1 [Kcnk3] (activator, positive; pEC50 2.7; rat; PMID 11850453)
4. TRPA1 [Trpa1] (activator, activation; pEC50 3.7; rat; PMID 18574153)